Biosynthesis of various plant secondary metabolites in Corynebacterium striatum
Subsystem of iCstr1197FB23 (BioModels MODEL2304270003), a genome-scale metabolic model of Corynebacterium striatum. It holds 2 reactions and 3 genes.

reaction | equation | compartment | EC | gene rule | PMID
METAT: Methionine adenosyltransferase | ATP + H2O + L-Methionine → S-Adenosyl-L-methionine + Phosphate + Diphosphate | default | 2.5.1.6 | I6J27_09935 | -
TRPS3: Tryptophan synthase (indoleglycerol phosphate) | C'-(3-Indolyl)-glycerol 3-phosphate → Glyceraldehyde 3-phosphate + Indole | default | 4.1.2.8, 4.2.1.20 | I6J27_03415 or (I6J27_03410 and I6J27_03415) | -

Genes: I6J27_09935, I6J27_03415, I6J27_03410